Compound: alpha-Santonin
KEGG compound C02206

Properties:
  Formula: C15H18O3
  Exact mass: 246.1256
  Mol weight: 246.30

Reactions:
  1,2-Dihydrosantonin + NAD+ <=> alpha-Santonin + NADH + H+ (R03882, EC 1.3.1.47)
  1,2-Dihydrosantonin + NADP+ <=> alpha-Santonin + NADPH + H+ (R03883, EC 1.3.1.47)

Classification:
  Lipids > PR  Prenol lipids > PR01 Isoprenoids > PR0103 C15 isoprenoids (sesquiterpenes) > PR010319 Eudesmane sesquiterpenoids
  Phytochemical compounds > Terpenoids > Sesquiterpenoids (C15) > Eudesmanes

Comment:
  Same as: D00154

Cross-references:
  CAS: 481-06-1
  PubChem: 5274
  ChEBI: 16363
  LIPIDMAPS: LMPR0103190001
  KNApSAcK: C00003364
  J-GLOBAL: J6.172G
